DLST: innate immunity interactions
Curated in InnateDB. Organism: Homo sapiens.

- GRK5 physically associates with DLST (physical association). pull down, epithelial cell, breast adenocarcinoma cell line, PMID 22952844